MNXR144679: Phospholipase A (phosphatidylcholine)

Reaction: 36 hexadecanoate + 2 tetradecanoate + 50 octadecenoate + 5 tetradecenoic acid + 7 hexadecenoate + 100 Acyl-glycerophosphocholine = 100 Lecithin + 100 H2O
Not balanced or not checked.
Compounds:
- hexadecanoate (MNXM108; chebi:7896), C16H31O2, charge -1, SMILES CCCCCCCCCCCCCCCC(=O)[O-]
- tetradecanoate (MNXM314; chebi:30807), C14H27O2, charge -1, SMILES CCCCCCCCCCCCCC(=O)[O-]
- octadecenoate (MNXM65309; chebi:78049), CO2*, charge -1, SMILES [*]C(=O)[O-]
- tetradecenoic acid (MNXM83847; chebi:36004), CHO2*, charge 0, SMILES [*]C(=O)O
- hexadecenoate (MNXM900; seedM:cpd15237)
- Acyl-glycerophosphocholine (MNXM91473; biggM:agpc_EC)
- Lecithin (MNXM1107699; seedM:cpd11624), C10H18NO8P*2, charge 0, SMILES [*]C(=O)OCC(COP(=O)([O-])OCC[N+](C)(C)C)OC([*])=O
- H2O (WATER; mnx:WATER), H2O, charge 0, SMILES [H]O[H]

The same reaction in each source database:
- ModelSEED rxn10079 (Phospholipase A (phosphatidylcholine); PLIPA3): H2O + Lecithin = H+ + 0.36 Palmitate + 0.02 Myristic acid + 0.07 hexadecenoate + 0.5 octadecenoate + 0.05 tetradecenoate + acyl-glycerophosphocholine
